Pathway figure: Scheme illustrating the ASARM-model and the FAM20C kinase link to the FAP pathway: The numbers highlighted in the circles refer to the explanations in the following text
Paper: A Unified Model for Bone-Renal Mineral and Energy Metabolism. Peter S N Rowe. Curr Opin Pharmacol. ;22:64-71. PMC4470732, F1
Candidate Homo sapiens genes, from OCR of the figure and alias matching: DMP1, FAM20C, FGF23, GALNT3, FURIN, PHEX

Caption: Scheme illustrating the ASARM-model and the FAM20C kinase link to the FAP pathway: The numbers highlighted in the circles refer to the explanations in the following text. The interactions depicted on the osteocyte cell-surface between DMP1, PHEX, integrin and ASARM-peptides are dynamic and competitive occurring on the extracellular cell-surface. Arrows linking other factors represented in the cartoon illustrate positive and negative effector relationships (paracrine, autocrine, allosteric, signal transduction or gene expression): (1) FAM20C kinase phosphorylates the DMP1 C-terminal ASARM-motif; (2) Phosphorylation of the DMP1-ASARM motif is required for binding to PHEX and the RGD motif of DMP1 binds to α5β3 integrin to form a [PHEX-DMP1-α5β3-integrin] trimeric complex. This interaction occurs on the cell surface of the osteocyte where PHEX and α5β3-integrin have an intramembranous, domain a short intracellular domain and a large extracellular domain; (3 & 4) Formation of the [PHEX-DMP1-α5β3 integrin] trimeric complex initiates a signaling pathway (MAPK/Erk) that suppresses FGF23 expression; (5) FAM20C kinase also phosphorylates FGF23 (Ser180); (6 & 7) FAM20C phosphorylation of Ser180 inhibits O-glycosylation of FGF23 by polypeptide N-acetylgalactosaminyltransferase 3 (GalNT3); (8, 9 & 10) The under-glycosylated and phosphorylated FGF23 is targeted for Furin degradation and proteolysis; (6 & 11) In contrast, non-phosphorylated FGF23 is O-glycosylated by GalNT3; (12 & 13) O-Glycosylation of FGF23 increases resistance to Furin degradation and increases ½ life of full length active FGF23. Of relevance, mutations in GalNT3 are responsible for reduced circulating full-length FGF23 resulting in hyperphosphatemia and tumoral calcinosis [,,]. This is the opposite phenotype to high FGF23 or hypophosphatemia. In summary FAM20C is responsible for suppressing FGF23 expression via the [PHEX-DMP1-α5β3-integrin] trimeric complex and decreasing full-length active FGF23 by targeting the hormone for furin degradation. This is consistent with the high circulating active FGF23, increased FGF23 mRNA expression, rickets and hypophosphatemia (ARHR 2) reported in mice that are null for bone expressed FAM20C [,]; (14 & 15) The binding of PHEX to the DMP1-ASARM-motif is also competitively regulated by free ASARM-peptide. Specifically, free ASARM-peptide can directly bind to PHEX preventing the binding to DMP1 and thereby disrupting the [PHEX-DMP1-α5β3-integrin] trimeric complex; (16) This in turn results in increased expression of FGF23; (17 & 18) Also, free ASARM-peptide inhibits mineralization and renal phosphate uptake. In X-linked and autosomal recessive rickets there are high levels of circulating ASARM-peptides. Both in vitro and in vivo (bolus and infusion) administration of ASARM-peptides and transgenic mice over expressing ASARM-peptides causes mineralization defects and hypophosphatemia [,-,-,,]. The bimodal effects of SPR4-peptide administration are not shown in the scheme but are discussed in detail in recent publications [,,]. The dual pharmacological effects depend on phosphate diet and mode of administration (bolus or continuous fusion). Briefly, SPR4-peptide binds to either the DMP1-ASARM motif or free ASARM-peptide. Binding to the DMP1-ASARM motif results in increased expression of FGF23 whereas binding to ASARM-peptides decreased FGF23 expression.
